Reaction: H2O + 1-Kestose <-> Sucrose + D-Fructose (SABIO-RK)

Arabidopsis thaliana: beta-fructofuranosidase (EC 3.2.1.26), CWINV1 (Q43866). Source: Unraveling the difference between invertases and fructan exohydrolases: a single amino acid (Asp-239) substitution transforms Arabidopsis cell wall invertase1 into a fructan 1-exohydrolase (PMID 17873089).
  - H2O + 1-Kestose => Sucrose + D-Fructose; rate law Michaelis-Menten; recombinant; pH 5, 30 °C; kcat/Km(1-Kestose) 2.1e+04 M^-1 s^-1, concentration(1-Kestose) 0.00025 to 1 M, kcat 21 ± 2 s^-1, Km(1-Kestose) 0.001 ± 0.0001 M
  - H2O + 1-Kestose => D-Fructose + Sucrose
  - 1-Kestose + H2O => Sucrose + D-Fructose